4-toluenesulfonate degradation II (MetaCyc pathway)

1 reaction in ModelSEED biochemistry, ordered through shared intermediates.

1. NADH + O2 + H+ + Tosylate => NAD + Sulfite + 4-Methylcatechol
  toluene-4-sulfonate,NADH:oxygen oxidoreductase (3,4-hydroxylating, sulfite-forming), rxn03606; EC 1.14.12.-

Classes: 4-Toluenesulfonate Degradation; Sulfoaromatic Compound Degradation; Aromatic Compound Degradation; Degradation/Utilization/Assimilation